beta-D-Mannosylphosphodecaprenol + Tetraacylated phosphatidyl-myo-inositol tetramannoside <=> Decaprenol phosphate + Tetraacylated phosphatidyl-myo-inositol pentamannoside
KEGG reaction R11998

Equation:
beta-D-Mannosylphosphodecaprenol + Tetraacylated phosphatidyl-myo-inositol tetramannoside <=> Decaprenol phosphate + Tetraacylated phosphatidyl-myo-inositol pentamannoside

Compounds:
* Decaprenol phosphate (C02970, C50H83O4P)
* beta-D-Mannosylphosphodecaprenol (C04150, C56H93O9P)

Pathways:
* Lipoarabinomannan (LAM) biosynthesis (map00571)

Enzymes:
* (EC 2.4.1.-)

Orthologs:
* alpha-1,2-mannosyltransferase (pimE, K13669)
